Reaction: trans-2-C20-CoA = 3-hydroxy-C20-CoA
Not balanced or not checked.

The same reaction in each source database:
- ModelSEED: 3-hydroxy-C20-CoA = trans-2-C20-CoA

Names: Model-specific reaction, involved in the elongation of fatty acids; Uelo_4

Source identifiers: ModelSEED rxn13166
MetaNetX MNXR137398
